Organism: Homo sapiens
Source: DisGeNet, disease

Members (16):
- ALX4, BBS9, BMP2, EFNB1, ERF, EZH2, FGFR1, FGFR2, FREM1, IFT122, NELL1, SMAD6, TCF12, TWIST1, WDR35, ZIC1

Category: Scaphycephaly